perfluorooctanoic acid (part 2 of 4)
Mus musculus, Comparative Toxicogenomics Database, MeSH C023036

- Dietary Fats, Unsaturated inhibits the reaction [perfluorooctanoic acid results in increased expression of CROT mRNA] (PMID 23626681)
- Quercetin inhibits the reaction [perfluorooctanoic acid results in increased expression of CRP protein] (PMID 26054880)
- [perfluorooctanoic acid co-treated with perfluorooctane sulfonic acid co-treated with ammonium 2,3,3,3-tetrafluoro-2-(heptafluoropropoxy)-propanoate co-treated with perfluorobutanesulfonic acid] results in increased expression of CTGF mRNA (PMID 39141488)
- [perfluorooctanoic acid co-treated with perfluorooctane sulfonic acid co-treated with ammonium 2,3,3,3-tetrafluoro-2-(heptafluoropropoxy)-propanoate co-treated with perfluorobutanesulfonic acid] results in increased expression of CTGF protein (PMID 39141488)
- PPARA protein promotes the reaction [perfluorooctanoic acid results in decreased expression of CTSC mRNA] (PMID 18467677, 20936131)
- Dietary Fats, Unsaturated promotes the reaction [perfluorooctanoic acid results in increased expression of CXCL10 mRNA] (PMID 23626681)
- [perfluorooctanoic acid co-treated with Dietary Fats, Unsaturated] results in decreased expression of CYB5R3 mRNA (PMID 23626681)
- PPARA promotes the reaction [perfluorooctanoic acid results in increased expression of CYB5R3 mRNA] (PMID 20118188)
- [perfluorooctanoic acid co-treated with perfluorooctane sulfonic acid co-treated with ammonium 2,3,3,3-tetrafluoro-2-(heptafluoropropoxy)-propanoate co-treated with perfluorobutanesulfonic acid] results in increased expression of CYP11A1 mRNA (PMID 39141488)
- PPARA gene mutant form inhibits the reaction [perfluorooctanoic acid results in decreased expression of CYP11A1 protein] (PMID 22414604)
- SERPINA6 protein inhibits the reaction [perfluorooctanoic acid results in decreased expression of CYP11A1 protein] (PMID 29721586)
- Dietary Fats, Unsaturated inhibits the reaction [perfluorooctanoic acid results in increased expression of CYP17A1 mRNA] (PMID 23626681)
- [perfluorooctanoic acid co-treated with perfluorooctane sulfonic acid co-treated with ammonium 2,3,3,3-tetrafluoro-2-(heptafluoropropoxy)-propanoate co-treated with perfluorobutanesulfonic acid] results in increased expression of CYP17A1 mRNA (PMID 39141488)
- [perfluorooctanoic acid co-treated with perfluorooctane sulfonic acid co-treated with ammonium 2,3,3,3-tetrafluoro-2-(heptafluoropropoxy)-propanoate co-treated with perfluorobutanesulfonic acid] results in increased expression of CYP17A1 protein (PMID 39141488)
- SERPINA6 protein inhibits the reaction [perfluorooctanoic acid results in decreased expression of CYP17A1 protein] (PMID 29721586)
- [perfluorooctanoic acid co-treated with perfluorooctane sulfonic acid co-treated with ammonium 2,3,3,3-tetrafluoro-2-(heptafluoropropoxy)-propanoate co-treated with perfluorobutanesulfonic acid] results in increased expression of CYP19A1 mRNA (PMID 39141488)
- [perfluorooctanoic acid co-treated with perfluorooctane sulfonic acid co-treated with ammonium 2,3,3,3-tetrafluoro-2-(heptafluoropropoxy)-propanoate co-treated with perfluorobutanesulfonic acid] results in increased expression of CYP19A1 protein (PMID 39141488)
- [perfluorooctanoic acid co-treated with Dietary Fats, Unsaturated] results in decreased expression of CYP1A1 mRNA (PMID 23626681)
- PPARA promotes the reaction [perfluorooctanoic acid results in increased expression of CYP1A1 mRNA] (PMID 20118188)
- PPARA protein promotes the reaction [perfluorooctanoic acid results in decreased expression of CYP1A1 mRNA] (PMID 18467677)
- PPARA promotes the reaction [perfluorooctanoic acid results in increased expression of CYP1A2 mRNA] (PMID 20118188)
- PPARA protein promotes the reaction [perfluorooctanoic acid results in increased expression of CYP2A4 mRNA] (PMID 18281256)
- [CYP2A5 promoter mutant form results in decreased activity of NFE2L2 protein] which results in decreased susceptibility to perfluorooctanoic acid (PMID 29788535)
- PPARA protein inhibits the reaction [perfluorooctanoic acid results in increased expression of CYP2A5 mRNA] (PMID 18467677, 20936131)
- NR1H3 gene mutant form inhibits the reaction [perfluorooctanoic acid results in increased expression of CYP2B10 mRNA] (PMID 25949234)
- NR1I3 protein affects the reaction [perfluorooctanoic acid results in increased expression of CYP2B10 mRNA] (PMID 27832320)
- [perfluorooctanoic acid co-treated with Dietary Fats, Unsaturated] results in increased expression of CYP2B10 mRNA (PMID 23626681)
- PPARA gene mutant form promotes the reaction [perfluorooctanoic acid results in increased expression of CYP2B10 mRNA] (PMID 30685356)
- PPARA protein inhibits the reaction [perfluorooctanoic acid results in increased expression of CYP2B10 mRNA] (PMID 20936131)
- PPARA protein promotes the reaction [perfluorooctanoic acid results in increased expression of CYP2B10 mRNA] (PMID 18467677, 20936131)
- PPARA protein inhibits the reaction [perfluorooctanoic acid results in increased expression of CYP2B13 mRNA] (PMID 18467677)
- PPARA protein promotes the reaction [perfluorooctanoic acid results in increased expression of CYP2B9 mRNA] (PMID 18281256)
- [perfluorooctanoic acid co-treated with Dietary Fats, Unsaturated] results in increased expression of CYP2C29 mRNA (PMID 23626681)
- PPARA protein promotes the reaction [perfluorooctanoic acid results in decreased expression of CYP2C29 mRNA] (PMID 18467677)
- PPARA protein inhibits the reaction [perfluorooctanoic acid results in increased expression of CYP2C37 mRNA] (PMID 18467677, 20936131)
- PPARA protein inhibits the reaction [perfluorooctanoic acid results in increased expression of CYP2C54 mRNA] (PMID 18467677)
- PPARA protein inhibits the reaction [perfluorooctanoic acid results in increased expression of CYP2C55 mRNA] (PMID 20936131)
- PPARA protein inhibits the reaction [perfluorooctanoic acid results in increased expression of CYP2C65 mRNA] (PMID 20936131)
- PPARA protein inhibits the reaction [perfluorooctanoic acid results in decreased expression of CYP2C70 mRNA] (PMID 20936131)
- PPARA protein promotes the reaction [perfluorooctanoic acid results in decreased expression of CYP2C70 mRNA] (PMID 18467677, 20936131)
- Dietary Fats, Unsaturated inhibits the reaction [perfluorooctanoic acid results in increased expression of CYP2E1 mRNA] (PMID 23626681)
- [NR1H3 gene mutant form results in increased susceptibility to perfluorooctanoic acid] which results in increased expression of CYP3A11 mRNA (PMID 25949234)
- [PPARA gene mutant form affects the susceptibility to perfluorooctanoic acid] which results in increased expression of CYP3A11 mRNA (PMID 30685356)
- PPARA protein inhibits the reaction [perfluorooctanoic acid results in increased expression of CYP3A11 mRNA] (PMID 18467677, 20936131)
- PPARA protein promotes the reaction [perfluorooctanoic acid results in decreased expression of CYP3A25 mRNA] (PMID 18467677)
- PPARA protein inhibits the reaction [perfluorooctanoic acid results in increased expression of CYP3A41A mRNA] (PMID 20936131)
- Dietary Fats promotes the reaction [perfluorooctanoic acid results in increased expression of CYP4A10 mRNA] (PMID 30711707)
- PPARA gene mutant form inhibits the reaction [perfluorooctanoic acid results in increased expression of CYP4A10 mRNA] (PMID 19751795)
- PPARA gene mutant form inhibits the reaction [perfluorooctanoic acid results in increased expression of CYP4A10 protein] (PMID 19751795)
- PPARA protein affects the reaction [perfluorooctanoic acid results in increased expression of CYP4A10 mRNA] (PMID 23143925)
- PPARA protein promotes the reaction [perfluorooctanoic acid results in increased expression of CYP4A10 mRNA] (PMID 18281256)
- PPARA gene mutant form inhibits the reaction [perfluorooctanoic acid results in increased expression of CYP4A14 mRNA] (PMID 30685356)
- PPARA protein promotes the reaction [perfluorooctanoic acid results in increased expression of CYP4A14 mRNA] (PMID 20936131)
- PPARA protein promotes the reaction [perfluorooctanoic acid results in decreased expression of CYP4F11 mRNA] (PMID 18467677)
- PPARA protein promotes the reaction [perfluorooctanoic acid results in decreased expression of CYP4F14 mRNA] (PMID 18467677)
- PPARA protein promotes the reaction [perfluorooctanoic acid results in decreased expression of CYP7A1 mRNA] (PMID 20936131)
- [perfluorooctanoic acid co-treated with perfluorooctane sulfonic acid co-treated with ammonium 2,3,3,3-tetrafluoro-2-(heptafluoropropoxy)-propanoate co-treated with perfluorobutanesulfonic acid] results in increased expression of CYR61 mRNA (PMID 39141488)
- 2-aminoethoxydiphenyl borate inhibits the reaction [perfluorooctanoic acid results in increased expression of DDIT3 mRNA] (PMID 32578922)
- 2-aminoethoxydiphenyl borate inhibits the reaction [perfluorooctanoic acid results in increased expression of DDIT3 protein] (PMID 32578922)
- 4-phenylbutyric acid inhibits the reaction [perfluorooctanoic acid results in increased expression of DDIT3 mRNA] (PMID 32578922)
- 4-phenylbutyric acid inhibits the reaction [perfluorooctanoic acid results in increased expression of DDIT3 protein] (PMID 32578922)
- 7-methyl-5-(1-((3-(trifluoromethyl)phenyl)acetyl)-2,3-dihydro-1H-indol-5-yl)-7H-pyrrolo(2,3-d)pyrimidin-4-amine inhibits the reaction [perfluorooctanoic acid results in increased expression of DDIT3 protein] (PMID 32578922)
- Acetylcysteine promotes the reaction [perfluorooctanoic acid results in increased expression of DDIT3 mRNA] (PMID 32578922)
- Dantrolene promotes the reaction [perfluorooctanoic acid results in increased expression of DDIT3 mRNA] (PMID 32578922)
- Dantrolene promotes the reaction [perfluorooctanoic acid results in increased expression of DDIT3 protein] (PMID 32578922)
- KIRA6 inhibits the reaction [perfluorooctanoic acid results in increased expression of DDIT3 protein] (PMID 32578922)
- Dietary Fats, Unsaturated promotes the reaction [perfluorooctanoic acid results in increased expression of DECR1 mRNA] (PMID 23626681)
- PPARA protein promotes the reaction [perfluorooctanoic acid results in increased expression of DECR2 mRNA] (PMID 18467677)
- Dietary Fats, Unsaturated inhibits the reaction [perfluorooctanoic acid results in increased expression of DLST mRNA] (PMID 23626681)
- PPARA protein affects the reaction [perfluorooctanoic acid results in increased expression of DNAJC15 mRNA] (PMID 21318169)
- [Dexamethasone co-treated with INS1 protein co-treated with 1-Methyl-3-isobutylxanthine co-treated with perfluorooctanoic acid] results in increased expression of DNMT1 mRNA (PMID 29094436)
- [Dexamethasone co-treated with INS1 protein co-treated with 1-Methyl-3-isobutylxanthine co-treated with perfluorooctanoic acid] results in increased expression of DNMT3A mRNA (PMID 29094436)
- [Dexamethasone co-treated with INS1 protein co-treated with 1-Methyl-3-isobutylxanthine co-treated with perfluorooctanoic acid] results in increased expression of DNMT3B mRNA (PMID 29094436)
- [perfluorooctanoic acid co-treated with perfluorooctane sulfonic acid co-treated with perfluoro-n-nonanoic acid co-treated with perfluorohexanesulfonic acid co-treated with ammonium 2,3,3,3-tetrafluoro-2-(heptafluoropropoxy)-propanoate] affects the expression of DPP4 mRNA (PMID 36270329)
- [perfluoro-n-nonanoic acid co-treated with perfluorodecanoic acid co-treated with perfluoroundecanoic acid co-treated with perfluorododecanoic acid co-treated with perfluorooctanoic acid co-treated with perfluorooctane sulfonic acid] results in increased expression of DRD2 mRNA (PMID 34371090)
- PPARA protein affects the reaction [perfluorooctanoic acid results in increased expression of ECH1 mRNA] (PMID 18467677)
- PPARA protein promotes the reaction [perfluorooctanoic acid results in increased expression of ECH1 mRNA] (PMID 20936131)
- [perfluorooctanoic acid co-treated with Dietary Fats, Unsaturated] results in decreased expression of ECHS1 mRNA (PMID 23626681)
- PPARA protein promotes the reaction [perfluorooctanoic acid results in increased expression of ECI1 mRNA] (PMID 18281256, 18467677, 20936131)
- Dietary Fats, Unsaturated inhibits the reaction [perfluorooctanoic acid results in increased expression of ECI2 mRNA] (PMID 23626681)
- PPARA protein promotes the reaction [perfluorooctanoic acid results in increased expression of ECI2 mRNA] (PMID 18467677)
- Estradiol inhibits the reaction [perfluorooctanoic acid results in decreased expression of EGFR protein] (PMID 22414604)
- Estradiol promotes the reaction [Progesterone inhibits the reaction [perfluorooctanoic acid results in decreased expression of EGFR protein]] (PMID 22414604)
- Progesterone inhibits the reaction [perfluorooctanoic acid results in decreased expression of EGFR protein] (PMID 22414604)
- Progesterone promotes the reaction [Estradiol inhibits the reaction [perfluorooctanoic acid results in decreased expression of EGFR protein]] (PMID 22414604)
- Dietary Fats, Unsaturated promotes the reaction [perfluorooctanoic acid results in increased expression of EHHADH mRNA] (PMID 23626681)
- PPARA gene mutant form inhibits the reaction [perfluorooctanoic acid results in increased expression of EHHADH mRNA] (PMID 19751795)
- PPARA gene mutant form inhibits the reaction [perfluorooctanoic acid results in increased expression of EHHADH protein] (PMID 19751795)
- PPARA protein promotes the reaction [perfluorooctanoic acid results in increased expression of EHHADH mRNA] (PMID 18467677, 20936131)
- Dietary Fats, Unsaturated promotes the reaction [perfluorooctanoic acid results in increased expression of ENO2 mRNA] (PMID 23626681)
- [perfluorooctanoic acid co-treated with perfluorooctane sulfonic acid co-treated with perfluoro-n-nonanoic acid co-treated with perfluorohexanesulfonic acid co-treated with ammonium 2,3,3,3-tetrafluoro-2-(heptafluoropropoxy)-propanoate] results in decreased expression of ENPEP mRNA (PMID 36270329)
- [perfluorooctanoic acid co-treated with Dietary Fats, Unsaturated] results in increased expression of EPHX1 mRNA (PMID 23626681)
- PPARA protein promotes the reaction [perfluorooctanoic acid results in increased expression of EPHX2 mRNA] (PMID 18467677, 20936131)
- PPARA protein promotes the reaction [perfluorooctanoic acid results in decreased expression of F11 mRNA] (PMID 18467677)
- PPARA protein promotes the reaction [perfluorooctanoic acid results in decreased expression of F7 mRNA] (PMID 18467677)
- Dietary Fats, Unsaturated promotes the reaction [perfluorooctanoic acid results in increased expression of FABP1 mRNA] (PMID 23626681)
- PPARA protein promotes the reaction [perfluorooctanoic acid results in increased expression of FABP2 mRNA] (PMID 18467677)
- Dietary Fats, Unsaturated promotes the reaction [perfluorooctanoic acid results in increased expression of FABP3 mRNA] (PMID 23626681)
- 2-chloro-5-nitrobenzanilide inhibits the reaction [[Dexamethasone co-treated with INS1 protein co-treated with 1-Methyl-3-isobutylxanthine co-treated with perfluorooctanoic acid] results in increased expression of FABP4 mRNA] (PMID 29094436)
- [Dexamethasone co-treated with INS1 protein co-treated with 1-Methyl-3-isobutylxanthine co-treated with perfluorooctanoic acid] results in increased expression of FABP4 mRNA (PMID 29094436)
- [perfluorooctane sulfonic acid co-treated with perfluorooctanoic acid co-treated with perfluoro-n-nonanoic acid co-treated with perfluorohexanesulfonic acid co-treated with ammonium 2,3,3,3-tetrafluoro-2-(heptafluoropropoxy)-propanoate] results in increased expression of FABP4 mRNA (PMID 39111555)
- PPARA gene mutant form inhibits the reaction [perfluorooctanoic acid results in increased expression of FABP4 mRNA] (PMID 32822737)
- PPARA protein promotes the reaction [perfluorooctanoic acid results in increased expression of FABP4 mRNA] (PMID 18467677)
- Dietary Fats, Unsaturated inhibits the reaction [perfluorooctanoic acid results in increased expression of FBP1 mRNA] (PMID 23626681)
- [perfluorooctanoic acid co-treated with Dietary Fats, Unsaturated] results in decreased expression of FBP1 mRNA (PMID 23626681)
- PPARA promotes the reaction [perfluorooctanoic acid results in increased expression of FBP1 mRNA] (PMID 20118188)
- PPARA protein affects the reaction [perfluorooctanoic acid results in increased expression of FBXO21 mRNA] (PMID 21318169)
- [perfluorooctanoic acid co-treated with perfluorooctane sulfonic acid co-treated with perfluoro-n-nonanoic acid co-treated with perfluorohexanesulfonic acid co-treated with ammonium 2,3,3,3-tetrafluoro-2-(heptafluoropropoxy)-propanoate] results in decreased expression of FECH mRNA (PMID 36270329)
- PPARA protein promotes the reaction [perfluorooctanoic acid results in decreased expression of FGA mRNA] (PMID 18467677)
- PPARA protein promotes the reaction [perfluorooctanoic acid results in decreased expression of FGB mRNA] (PMID 18467677)
- PPARA protein promotes the reaction [perfluorooctanoic acid results in decreased expression of FGG mRNA] (PMID 18467677)
- PPARA protein affects the reaction [perfluorooctanoic acid results in increased expression of FKBP1A mRNA] (PMID 21318169)
- Dietary Fats, Unsaturated inhibits the reaction [perfluorooctanoic acid results in increased expression of G6PC1 mRNA] (PMID 23626681)
- PPARA protein promotes the reaction [perfluorooctanoic acid results in increased expression of GADD45B mRNA] (PMID 18467677)
- Dietary Fats, Unsaturated inhibits the reaction [perfluorooctanoic acid results in increased expression of GCDH mRNA] (PMID 23626681)
- Dietary Fats, Unsaturated promotes the reaction [perfluorooctanoic acid results in increased expression of GCK mRNA] (PMID 23626681)
- [perfluorooctanoic acid co-treated with Dietary Fats, Unsaturated] results in decreased expression of GCKR mRNA (PMID 23626681)
- Dietary Fats, Unsaturated promotes the reaction [perfluorooctanoic acid results in increased expression of GPD2 mRNA] (PMID 23626681)
- Dietary Fats, Unsaturated inhibits the reaction [perfluorooctanoic acid results in increased expression of GPI1 mRNA] (PMID 23626681)
- NR1I3 protein inhibits the reaction [perfluorooctanoic acid results in increased expression of GPT protein] (PMID 38181850)
- [perfluorooctanoic acid co-treated with perfluorooctane sulfonic acid co-treated with perfluorohexanesulfonic acid] inhibits the reaction [Dietary Fats results in increased expression of GPT protein] (PMID 34464680)
- perfluorooctanoic acid inhibits the reaction [Dietary Fats results in increased expression of GPT protein] (PMID 34464680)
- Quercetin inhibits the reaction [perfluorooctanoic acid results in increased expression of GPT protein] (PMID 26054880)
- [perfluorooctanoic acid co-treated with Dietary Fats, Unsaturated] results in increased expression of GPX2 mRNA (PMID 23626681)
- PPARA promotes the reaction [perfluorooctanoic acid results in decreased expression of GPX2 mRNA] (PMID 20118188)
- [perfluorooctanoic acid co-treated with Dietary Fats, Unsaturated] results in increased expression of GPX3 mRNA (PMID 23626681)
- PPARA protein affects the reaction [perfluorooctanoic acid results in increased expression of GRPEL2 mRNA] (PMID 21318169)
- Dietary Fats, Unsaturated inhibits the reaction [perfluorooctanoic acid results in increased expression of GSK3A mRNA] (PMID 23626681)
- Dietary Fats, Unsaturated promotes the reaction [perfluorooctanoic acid results in increased expression of GSTA1 mRNA] (PMID 23626681)
- PPARA protein promotes the reaction [perfluorooctanoic acid results in increased expression of GSTA1 mRNA] (PMID 20936131)
- PPARA promotes the reaction [perfluorooctanoic acid results in increased expression of GSTA3 mRNA] (PMID 20118188)
- PPARA protein promotes the reaction [perfluorooctanoic acid results in increased expression of GSTA5 mRNA] (PMID 18467677)
- [perfluorooctanoic acid co-treated with Dietary Fats, Unsaturated] results in increased expression of GSTM1 mRNA (PMID 23626681)
- PPARA protein promotes the reaction [perfluorooctanoic acid results in decreased expression of GSTM1 mRNA] (PMID 18467677)
- PPARA promotes the reaction [perfluorooctanoic acid results in increased expression of GSTM2 mRNA] (PMID 20118188)
- PPARA protein promotes the reaction [perfluorooctanoic acid results in increased expression of GSTM2 mRNA] (PMID 20936131)
- [NR1H3 gene mutant form results in increased susceptibility to perfluorooctanoic acid] which results in increased expression of GSTM3 mRNA (PMID 25949234)
- [perfluorooctanoic acid co-treated with Dietary Fats, Unsaturated] results in increased expression of GSTM3 mRNA (PMID 23626681)
- PPARA protein inhibits the reaction [perfluorooctanoic acid results in increased expression of GSTM3 mRNA] (PMID 18281256)
- [perfluorooctanoic acid co-treated with Dietary Fats, Unsaturated] results in increased expression of GSTM4 mRNA (PMID 23626681)
- PPARA protein promotes the reaction [perfluorooctanoic acid results in increased expression of GSTM4 mRNA] (PMID 18467677)
- Dietary Fats, Unsaturated promotes the reaction [perfluorooctanoic acid results in increased expression of GSTM5 mRNA] (PMID 23626681)
- PPARA protein promotes the reaction [perfluorooctanoic acid results in increased expression of GSTP1 mRNA] (PMID 18467677)
- PPARA protein promotes the reaction [perfluorooctanoic acid results in increased expression of GSTT2 mRNA] (PMID 18467677)
- PPARA protein promotes the reaction [perfluorooctanoic acid results in increased expression of HADHA mRNA] (PMID 18467677, 20936131)
- PPARA protein promotes the reaction [perfluorooctanoic acid results in increased expression of HADHB mRNA] (PMID 18467677, 20936131)
- [perfluorooctanoic acid co-treated with perfluorooctane sulfonic acid co-treated with perfluoro-n-nonanoic acid co-treated with perfluorohexanesulfonic acid co-treated with ammonium 2,3,3,3-tetrafluoro-2-(heptafluoropropoxy)-propanoate] results in decreased expression of HBB-B1 mRNA (PMID 36270329)
- Dietary Fats, Unsaturated promotes the reaction [perfluorooctanoic acid results in increased expression of HK2 mRNA] (PMID 23626681)
- [perfluorooctanoic acid co-treated with perfluorooctane sulfonic acid co-treated with ammonium 2,3,3,3-tetrafluoro-2-(heptafluoropropoxy)-propanoate co-treated with perfluorobutanesulfonic acid] results in increased expression of HMGCR mRNA (PMID 39141488)
- PPARA gene mutant form inhibits the reaction [perfluorooctanoic acid results in decreased expression of HMGCR mRNA] (PMID 32822737)
- Dietary Fats, Unsaturated promotes the reaction [perfluorooctanoic acid results in increased expression of HMGCS1 mRNA] (PMID 23626681)
- PPARA protein affects the reaction [perfluorooctanoic acid results in increased expression of HOXA5 mRNA] (PMID 32534105)
- PPARA protein affects the reaction [perfluorooctanoic acid results in increased expression of HOXB7 mRNA] (PMID 32534105)
- PPARA protein affects the reaction [perfluorooctanoic acid results in increased expression of HOXC5 mRNA] (PMID 32534105)
- PPARA protein affects the reaction [perfluorooctanoic acid results in increased expression of HOXD10 mRNA] (PMID 32534105)
- Dietary Fats, Unsaturated inhibits the reaction [perfluorooctanoic acid results in increased expression of HPRT1 mRNA] (PMID 23626681)
- [perfluorooctanoic acid co-treated with Dietary Fats, Unsaturated] results in decreased expression of HSD17B1 mRNA (PMID 23626681)
- [perfluorooctanoic acid co-treated with perfluorooctane sulfonic acid co-treated with ammonium 2,3,3,3-tetrafluoro-2-(heptafluoropropoxy)-propanoate co-treated with perfluorobutanesulfonic acid] results in increased expression of HSD17B1 mRNA (PMID 39141488)
- PPARA gene mutant form inhibits the reaction [perfluorooctanoic acid results in decreased expression of HSD17B1 protein] (PMID 22414604)
- PPARA promotes the reaction [perfluorooctanoic acid results in increased expression of HSD17B1 mRNA] (PMID 20118188)
- PPARA promotes the reaction [perfluorooctanoic acid results in increased expression of HSD17B2 mRNA] (PMID 20118188)
- PPARA protein promotes the reaction [perfluorooctanoic acid results in increased expression of HSD17B4 mRNA] (PMID 18467677, 20936131)
- [perfluorooctane sulfonic acid co-treated with perfluorooctanoic acid co-treated with perfluorohexanesulfonic acid co-treated with perfluorodecanoic acid co-treated with perfluoro-n-heptanoic acid co-treated with perfluoroundecanoic acid co-treated with perfluoro-n-nonanoic acid] results in decreased expression of HSD3B1 mRNA (PMID 39933620)
- [perfluorooctane sulfonic acid co-treated with perfluorooctanoic acid co-treated with perfluorohexanesulfonic acid co-treated with perfluorodecanoic acid co-treated with perfluoro-n-heptanoic acid co-treated with perfluoroundecanoic acid co-treated with perfluoro-n-nonanoic acid] results in decreased expression of HSD3B1 protein (PMID 39933620)
- [perfluorooctanoic acid co-treated with perfluorooctane sulfonic acid co-treated with ammonium 2,3,3,3-tetrafluoro-2-(heptafluoropropoxy)-propanoate co-treated with perfluorobutanesulfonic acid] results in increased expression of HSD3B1 mRNA (PMID 39141488)
- PPARA affects the reaction [perfluorooctanoic acid affects the expression of HSD3B1 mRNA] (PMID 21712084)
- PPARA gene mutant form inhibits the reaction [perfluorooctanoic acid results in decreased expression of HSD3B1 protein] (PMID 22414604)
- PPARA promotes the reaction [perfluorooctanoic acid results in increased expression of HSD3B1 protein] (PMID 20118188)
- PPARA protein affects the reaction [perfluorooctanoic acid results in increased expression of HSP90AA1 mRNA] (PMID 21318169)
- [PPARA protein affects the susceptibility to perfluorooctanoic acid] which affects the expression of HSPA1B mRNA (PMID 21318169)
- PPARA protein affects the reaction [perfluorooctanoic acid results in decreased expression of HSPA5 mRNA] (PMID 21318169)
- PPARA protein affects the reaction [perfluorooctanoic acid results in increased expression of HSPB1 mRNA] (PMID 21318169)
- PPARA protein affects the reaction [perfluorooctanoic acid results in increased expression of HSPD1 mRNA] (PMID 21318169)
- PPARA protein affects the reaction [perfluorooctanoic acid results in increased expression of HSPE1 mRNA] (PMID 21318169)
- [perfluorooctanoic acid co-treated with Dietary Fats] results in increased expression of IFNG mRNA (PMID 30711707)
- [perfluorooctanoic acid co-treated with perfluorooctane sulfonic acid co-treated with perfluoro-n-nonanoic acid co-treated with perfluorohexanesulfonic acid co-treated with ammonium 2,3,3,3-tetrafluoro-2-(heptafluoropropoxy)-propanoate] results in decreased abundance of IFNG protein (PMID 36270329)
- [perfluorooctanoic acid co-treated with perfluorooctane sulfonic acid co-treated with perfluoro-n-nonanoic acid co-treated with perfluorohexanesulfonic acid co-treated with ammonium 2,3,3,3-tetrafluoro-2-(heptafluoropropoxy)-propanoate] results in increased abundance of IL6 protein (PMID 36270329)
- perfluorooctanoic acid promotes the reaction [Amino Acids, Peptides, and Proteins results in increased expression of IL6 protein] (PMID 23458897)
- Quercetin inhibits the reaction [perfluorooctanoic acid results in increased expression of IL6 protein] (PMID 26054880)
- 2-chloro-5-nitrobenzanilide inhibits the reaction [[Dexamethasone co-treated with INS1 protein co-treated with 1-Methyl-3-isobutylxanthine co-treated with perfluorooctanoic acid] results in increased expression of LPL mRNA] (PMID 29094436)
- 2-chloro-5-nitrobenzanilide inhibits the reaction [[Dexamethasone co-treated with INS1 protein co-treated with 1-Methyl-3-isobutylxanthine co-treated with perfluorooctanoic acid] results in increased expression of PPARG mRNA] (PMID 29094436)
- 2-chloro-5-nitrobenzanilide inhibits the reaction [[Dexamethasone co-treated with INS1 protein co-treated with 1-Methyl-3-isobutylxanthine co-treated with perfluorooctanoic acid] results in increased expression of PPARG protein] (PMID 29094436)
- [Dexamethasone co-treated with INS1 protein co-treated with 1-Methyl-3-isobutylxanthine co-treated with perfluorooctanoic acid] results in decreased methylation of PPARG promoter (PMID 29094436)
- [Dexamethasone co-treated with INS1 protein co-treated with 1-Methyl-3-isobutylxanthine co-treated with perfluorooctanoic acid] results in increased expression of LPL mRNA (PMID 29094436)
- [Dexamethasone co-treated with INS1 protein co-treated with 1-Methyl-3-isobutylxanthine co-treated with perfluorooctanoic acid] results in increased expression of PPARG mRNA (PMID 29094436)
- [Dexamethasone co-treated with INS1 protein co-treated with 1-Methyl-3-isobutylxanthine co-treated with perfluorooctanoic acid] results in increased expression of PPARG protein (PMID 29094436)
- PPARA protein promotes the reaction [perfluorooctanoic acid results in increased expression of JUN mRNA] (PMID 18467677)
- PPARA protein promotes the reaction [perfluorooctanoic acid results in decreased expression of KLKB1 mRNA] (PMID 18467677)
- [perfluorooctanoic acid co-treated with perfluorooctane sulfonic acid co-treated with ammonium 2,3,3,3-tetrafluoro-2-(heptafluoropropoxy)-propanoate co-treated with perfluorobutanesulfonic acid] results in decreased phosphorylation of LATS1 protein (PMID 39141488)
- [perfluorooctanoic acid co-treated with perfluorooctane sulfonic acid co-treated with ammonium 2,3,3,3-tetrafluoro-2-(heptafluoropropoxy)-propanoate co-treated with perfluorobutanesulfonic acid] results in increased expression of LATS1 mRNA (PMID 39141488)
